Organism: Homo sapiens
Location: Cell projection; ruffle
General function: Involved in Rho guanyl-nucleotide exchange factor activity
Specific function: Activates RhoG GTPase by promoting the exchange of GDP by GTP. Required for the formation of membrane ruffles during macropinocytosis. Required for the formation of cup-like structures during trans-endothelial migration of leukocytes. In case of Salmonella enterica infection, activated by SopB, which induces cytoskeleton rearrangements and promotes bacterial entry
Domains: PH (PF00169), SH3_1 (PF00018), RhoGEF (PF00621)

Associated metabolites:
Guanosine triphosphate

Gene Ontology:
Component: cell part; intracellular
Function: rho guanyl-nucleotide exchange factor activity; ras guanyl-nucleotide exchange factor activity; small gtpase regulator activity; gtpase regulator activity; nucleoside-triphosphatase regulator activity; enzyme regulator activity
Process: regulation of rho protein signal transduction; regulation of ras protein signal transduction; regulation of small gtpase mediated signal transduction; regulation of signal transduction; regulation of cell communication; biological regulation; regulation of biological process; regulation of cellular process

References:
PMID 14702039, PMID 15489334, PMID 19690332, PMID 17974005, PMID 16641997, PMID 15221005, PMID 17875742, PMID 12697679, PMID 15133129, PMID 17074883

Protein: SH3 domain-containing guanine exchange factor (gene SGEF, UniProt Q96DR7, HMDBP08578)